KRT80 (Homo sapiens): relations recorded in Comparative Toxicogenomics Database
Pathway Commons computed the links between genes from records about chemicals. Many just mean that two genes share a chemical or a treatment in the cited papers.

KRT80 has its expression controlled by TGFB1 [PMID 30165855].
KRT80 is affected by 17beta-estradiol [PMID 30165855, 31614463]; 2,3,7,8-tetrachlorodibenzodioxine [PMID 19933214, 23152189, 33387578]; 7,12-dimethyltetraphene [PMID 21527772]; Archazolid B [PMID 25218289]; Arsenic [PMID 32525701]; Copper [PMID 20971185]; Enterolactone [PMID 19167446]; Lactic Acid [PMID 30851411]; N(alpha)-methyl-L-tryptophan [PMID 31054353]; N-nitrosodiethylamine [PMID 21527772]; Nicotine [PMID 23825647]; S-(1,2-dichlorovinyl)-L-cysteine [PMID 35811015]; actinomycin D [PMID 21527772]; aflatoxin B1 [PMID 21527772, 22100608]; aldehyde [PMID 25014914]; aristolochic acid A [PMID 33212167]; benzo[a]pyrene [PMID 22610609, 32234424]; benzo[a]pyrene diol epoxide I [PMID 19150397]; bis(2-chloroethyl) sulfide [PMID 25102026]; butanal [PMID 26079696]; cadmium atom [PMID 24376830]; calcitriol [PMID 21592394]; cisplatin [PMID 27392435]; coumestrol [PMID 19167446]; cyclophosphamide [PMID 21527772].
KRT80 is affected by cyclosporin A [PMID 25562108, 27989131]; ethanol [PMID 29432896]; ethylparaben [PMID 37690743]; etoposide [PMID 21527772]; hexadecanoic acid [PMID 28073184]; hydroquinone [PMID 31256213]; iron molecular entity [PMID 28483490]; lipopolysaccharide [PMID 35811015]; metformin [PMID 21527772]; methyl methanesulfonate [PMID 21527772]; pentanal [PMID 26079696]; perfluorooctane-1-sulfonic acid [PMID 27153767]; polychlorobiphenyl [PMID 21334430]; propanal [PMID 26079696]; silicon dioxide [PMID 25895662]; sodium dodecyl sulfate [PMID 31734321]; sulforaphane [PMID 31838189]; sunitinib [PMID 31533062]; temozolomide [PMID 31758290]; testosterone [PMID 21592394]; valproic acid [PMID 23179753, 29154799]; zoledronic acid [PMID 24714768].